Nicotinate and nicotinamide metabolism (pathway)

ModelSEED model template for mycobacteria. Each reaction is followed by the functional roles that bring it into a model.

H2O + NAD => AMP + 2 H+ + Nicotinamide ribonucleotide (rxn00076; conditional)
ATP + H+ + Nicotinamide ribonucleotide <=> NAD + PPi (rxn00105; conditional)
  requires: Nicotinamide-nucleotide adenylyltransferase, NadM family (EC 2.7.7.1) OR Nicotinamide-nucleotide adenylyltransferase, NadR family (EC 2.7.7.1) OR Nicotinamide-nucleotide adenylyltransferase (EC 2.7.7.1) OR nicotinate-nucleotide adenylyltransferase (EC 2.7.7.18)
ATP + NAD <=> NADP + ADP + H+ (rxn00077; conditional)
  requires: NAD kinase (EC 2.7.1.23)
NAD + NADPH <=> NADH + NADP (rxn00083; conditional)
  requires: Soluble pyridine nucleotide transhydrogenase (EC 1.6.1.1) OR NAD(P) transhydrogenase alpha subunit (EC 1.6.1.2) OR NAD(P) transhydrogenase subunit beta (EC 1.6.1.2) OR NAD(P)+ transhydrogenase (B-specific) (EC 1.6.1.1)
H2O + NADP <=> NAD + Phosphate (rxn00088; conditional)
H2O + NADP <=> H+ + Nicotinamide + ADPribose 2'-phosphate (rxn00089; conditional)
  requires: NAD(P)+ nucleosidase (EC 3.2.2.6)
H2O + Nicotinamide => NH3 + Niacin (rxn00938; conditional)
  requires: Nicotinamidase (EC 3.5.1.19)
H2O + NADP + Niacin <=> NADPH + H+ + 6-Hydroxynicotinate (rxn01261; conditional)
H2O + O2 + 6-Hydroxynicotinate <=> H2O2 + 2,6-Dihydroxynicotinate (rxn04998; conditional)
  requires: 6-hydroxynicotinate dehydrogenase (EC 1.17.3.3)
H2O + O2 + 2,6-Dihydroxynicotinate <=> CO2 + Formate + H+ + Maleamate (rxn07773; gapfilling)
NH3 + Maleate <=> H2O + Maleamate (rxn02523; conditional)
H2O + N-Formyl maleamic acid <=> Formate + H+ + Maleamate (rxn12748; conditional)
2,3-Dimethylmalate <=> Pyruvate + Propionate (rxn00987; conditional)
2,3-Dimethylmalate <=> H2O + Dimethylmaleic acid (rxn02202; conditional)
Methylitaconate <=> Dimethylmaleic acid (rxn02204; conditional)
2 H2O + 1,4,5,6-Tetrahydro-6-oxonicotinate <=> NH3 + 2-Formylglutarate (rxn07774; conditional)
NADH + H+ + 2-Formylglutarate <=> NAD + (S)-2-(Hydroxymethyl)glutarate (rxn07775; conditional)
  requires: 2-hydroxymethylglutarate dehydrogenase (EC 1.1.1.291)
(S)-2-(Hydroxymethyl)glutarate <=> H2O + 2-Methyleneglutarate (rxn07776; gapfilling)
2-Methyleneglutarate <=> Methylitaconate (rxn02756; conditional)
H2O + A + (R)-Nicotine <=> (S)-6-Hydroxynicotine + AH2 (rxn15375; gapfilling)
H2O + O2 + (S)-6-Hydroxynicotine <=> H2O2 + 6-Hydroxypseudooxynicotine (rxn02292; conditional)
  requires: (S)-6-hydroxynicotine oxidase (EC 1.5.3.5)
O2 + 2 6-Hydroxypseudooxynicotine <=> 2 2,6-Dihydroxypseudooxynicotine (rxn07345; conditional)
H2O + 2,6-Dihydroxypseudooxynicotine <=> H+ + 2,6-Dihydroxypyridine + 4-Methylaminobutyrate (rxn07346; conditional)
NADH + O2 + H+ + 2,6-Dihydroxypyridine <=> H2O + NAD + 2,3,6-Trihydroxypyridine (rxn02881; conditional)
O2 + 2,3,6-Trihydroxypyridine <=> CO2 + H+ + Maleamate (rxn07739; gapfilling)
H2O + A + (R)-Nicotine <=> (R)-6-Hydroxynicotine + AH2 (rxn15709; gapfilling)
H2O + O2 + (R)-6-Hydroxynicotine <=> H2O2 + 6-Hydroxypseudooxynicotine (rxn04956; conditional)
2 H2O + 6-Hydroxypseudooxynicotine => 5 H+ + Methanamine + 6-Hydroxy-3-succinoylpyridine (rxn16313; gapfilling)
4-Oxobutanoate + 2,5-Dihydroxypyridine => H2O + 6-Hydroxy-3-succinoylpyridine (rxn16314; gapfilling)
O2 + 2,5-Dihydroxypyridine <=> H+ + N-Formyl maleamic acid (rxn12749; conditional)
  requires: 2,5-dihydroxypyridine 5,6-dioxygenase (EC 1.13.11.9)
ATP + NH3 + Deamido-NAD => NAD + PPi + AMP + H+ (rxn00138; conditional)
  requires: NAD synthetase (EC 6.3.1.5)
H2O + ATP + L-Glutamine + Deamido-NAD => NAD + PPi + AMP + L-Glutamate + H+ (rxn00190; conditional)
  requires: Glutamine amidotransferase chain of NAD synthetase
O2 + L-Aspartate => H2O2 + Iminoaspartate (rxn00338; conditional)
  requires: L-aspartate oxidase (EC 1.4.3.16)
Glycerone-phosphate + Iminoaspartate => 2 H2O + Phosphate + H+ + Quinolinate (rxn02988; conditional)
  requires: Quinolinate synthetase (EC 4.1.99.-)
2 H+ + PRPP + Quinolinate => CO2 + PPi + Nicotinate ribonucleotide (rxn02402; conditional)
  requires: Quinolinate phosphoribosyltransferase [decarboxylating] (EC 2.4.2.19)
H2O + ATP + PRPP + Niacin <=> ADP + Phosphate + PPi + Nicotinate ribonucleotide (rxn08981; gapfilling)
PPi + Nicotinate ribonucleotide <=> H+ + PRPP + Niacin (rxn01265; conditional)
  requires: Nicotinate phosphoribosyltransferase (EC 2.4.2.11)
S-Adenosyl-L-methionine + Niacin <=> S-Adenosyl-homocysteine + Gynesine (rxn01262; conditional)
  requires: nicotinate N-methyltransferase (EC 2.1.1.7)
S-Adenosyl-L-methionine + Nicotinamide <=> S-Adenosyl-homocysteine + 1-Methylnicotinamide (rxn00939; conditional)
H2O + O2 + 1-Methylnicotinamide <=> H2O2 + H+ + 1-Methyl-4-pyridone-3-carboximide (rxn11592; conditional)
  requires: aldehyde oxidase (EC 1.2.3.1)
H2O + Nicotinamide ribonucleotide <=> H+ + ribose-5-phosphate + Nicotinamide (rxn00940; conditional)
  requires: NMN nucleosidase (EC 3.2.2.14)
PPi + Nicotinamide ribonucleotide <=> H+ + PRPP + Nicotinamide (rxn00941; conditional)
  requires: Nicotinamide phosphoribosyltransferase (EC 2.4.2.12)
Phosphate + N-Ribosylnicotinamide <=> H+ + Nicotinamide + Ribose 1-phosphate (rxn01646; conditional)
  requires: Purine nucleoside phosphorylase (EC 2.4.2.1) OR N-Ribosylnicotinamide phosphorylase (EC 2.4.2.1) OR purine-nucleoside phosphorylase (EC 2.4.2.1)
Phosphate + Nicotinate D-ribonucleoside <=> H+ + Niacin + Ribose 1-phosphate (rxn01647; conditional)
  requires: Purine nucleoside phosphorylase (EC 2.4.2.1) OR purine-nucleoside phosphorylase (EC 2.4.2.1)
H+ + Niacin + 1-Methylpyrrolinium <=> CO2 + Nicotine (rxn02053; gapfilling)
H2O + Nicotine + A <=> (S)-6-Hydroxynicotine + AH2 (rxn15374; gapfilling)
H2O + N-Ribosylnicotinamide <=> H+ + D-Ribose + Nicotinamide (rxn00942; conditional)
H2O + Nicotinamide ribonucleotide <=> NH3 + Nicotinate ribonucleotide (rxn01669; conditional)
ATP + H+ + Nicotinate ribonucleotide <=> PPi + Deamido-NAD (rxn02155; conditional)
  requires: Nicotinate-nucleotide adenylyltransferase (EC 2.7.7.18) OR nicotinate-nucleotide adenylyltransferase (EC 2.7.7.18)
H2O + Deamido-NAD <=> AMP + 2 H+ + Nicotinate ribonucleotide (rxn02154; conditional)
H2O + Nicotinate ribonucleotide => Phosphate + Nicotinate D-ribonucleoside (rxn02400; conditional)
  requires: 5'-nucleotidase (EC 3.1.3.5)
ADP + H+ + Nicotinate ribonucleotide <=> ATP + Nicotinate D-ribonucleoside (rxn02401; conditional)
H2O + Nicotinamide ribonucleotide => Phosphate + N-Ribosylnicotinamide (rxn01670; conditional)
  requires: 5'-nucleotidase (EC 3.1.3.5) OR NMN phosphatase (EC 3.1.3.5)
ATP + N-Ribosylnicotinamide <=> ADP + H+ + Nicotinamide ribonucleotide (rxn01671; conditional)
  requires: Ribosylnicotinamide kinase (EC 2.7.1.22) OR Ribosylnicotinamide kinase, eukaryotic (EC 2.7.1.22)
H2O + Nicotinamide ribonucleotide => H+ + Nicotinamide + alpha-D-Ribose 5-phosphate (rxn15164; gapfilling)
NADP + L-Aspartate => NADPH + H+ + Iminoaspartate (rxn05117; conditional)
  requires: L-Aspartate dehydrogenase (EC 1.4.1.21)
NAD + L-Aspartate => NADH + H+ + Iminoaspartate (rxn05119; conditional)
  requires: L-Aspartate dehydrogenase (EC 1.4.1.21)
2 H+ + 6-Hydroxynicotinate + Reducedferredoxin <=> 1,4,5,6-Tetrahydro-6-oxonicotinate + Oxidizedferredoxin (rxn06329; conditional)
2,6-Dihydroxypseudooxynicotine <=> H2O + H+ + 2,6-Dihydroxy-N-methylmyosmine (rxn07737; gapfilling)
H2O + O2 + 1-Methylnicotinamide <=> H2O2 + H+ + N'-Methyl-2-pyridone-5-carboxamide (rxn11917; conditional)
  requires: aldehyde oxidase (EC 1.2.3.1)
ATP + Glycine + Niacin <=> PPi + AMP + H+ + Nicotinurate (rxn11953; gapfilling)
2 O2 + 2 2,3,6-Trihydroxypyridine <=> 2 H2O2 + H+ + Blue pigment (rxn12015; gapfilling)
NADH + O2 + 2 H+ + 6-Hydroxynicotinate <=> H2O + NAD + CO2 + 2,5-Dihydroxypyridine (rxn12746; conditional)
H2O + N-Ribosylnicotinamide => H+ + Nicotinamide + beta-D-Ribofuranose (rxn15165; gapfilling)
H2O + Nicotine + A <=> (R)-6-Hydroxynicotine + AH2 (rxn15708; gapfilling)
H2O + Niacin + 2 Ferricytochrome <=> 2 H+ + 2 Ferrocytochrome + 6-Hydroxynicotinate (rxn16315; gapfilling)